23S rRNA modification
Bacteria and Archaea, COG database 2024

Orthologous groups:
- RlmL: RNA guanine methylase, includes 23S rRNA G2445 N2-methylase RlmL and tRNA-G6 N2-methylase Trm14 (COG0116; category translation, ribosomal structure and biogenesis; PMID 21693558, 22362734, 22362751; PDB 3V97)
- RlmE: 23S rRNA U2552 or 16S rRNA-U1369 or eukaryotic tRNA-C32/G34 (ribose-2'-O)-methylase RlmE/FtsJ/TRM7 (COG0293; category translation, ribosomal structure and biogenesis; PMID 26261349, 32053677; PDB 1EIZ)
- RluA: Pseudouridine synthase RluA, 23S rRNA- or tRNA-specific (COG0564; category translation, ribosomal structure and biogenesis; PDB 2I82)
- RlmN: Adenine C2-methylase RlmN of 23S rRNA A2503 and tRNA A37 (COG0820; category translation, ribosomal structure and biogenesis; PDB 3RFA)
- RlhA: 23S rRNA C2501 and tRNA U34 5'-hydroxylation protein RlhA/YrrN/YrrO, U32 peptidase family (COG0826; category translation, ribosomal structure and biogenesis; PMID 31253794, 31358606; PDB 5D88)
- RlmK: 23S rRNA G2069 N7-methylase RlmK or C1962 C5-methylase RlmI (COG1092; category translation, ribosomal structure and biogenesis; PDB 2B78)
- RlmH: 23S rRNA pseudoU1915 N3-methylase RlmH (COG1576; category translation, ribosomal structure and biogenesis; PDB 1NS5)
- MrnC: 23S rRNA maturation mini-RNase III (COG1939; category translation, ribosomal structure and biogenesis; PDB 1U61)
- RlmM: 23S rRNA C2498 (ribose-2'-O)-methylase RlmM (COG2933; category translation, ribosomal structure and biogenesis; PDB 4AUK)
- RlmJ: 23S rRNA A2030 N6-methylase RlmJ (COG2961; category translation, ribosomal structure and biogenesis; PDB 2OO3)
- RlmF: 23S rRNA A1618 N6-methylase RlmF (COG3129; category translation, ribosomal structure and biogenesis; PMID 18021804; PDB 2H00)
- YhaM: 3'-5' exoribonuclease YhaM, can participate in 23S rRNA maturation,  HD superfamily (COG3481; category translation, ribosomal structure and biogenesis; PMID 19880604)
